MNXR189283: Very-Long-Chain 3-Oxoacyl Coenzyme A Synthase

Reaction: tetracosanoyl-CoA + malonyl-CoA + H(+) = 3-oxohexacosanoyl-CoA + CO2 + CoA
Mass and charge balanced.
Compounds:
- tetracosanoyl-CoA (MNXM1104012; chebi:65052), C45H78N7O17P3S, charge -4, SMILES CCCCCCCCCCCCCCCCCCCCCCCC(=O)SCCNC(=O)CCNC(=O)[C@H](O)C(C)(C)COP(=O)([O-])OP(=O)([O-])OC[C@H]1O[C@@H](N2C=NC3=C2N=CN=C3N)[C@H](O)[C@@H]1OP(=O)([O-])[O-]
- malonyl-CoA (MNXM1106093; chebi:57384), C24H33N7O19P3S, charge -5, SMILES CC(C)(COP(=O)([O-])OP(=O)([O-])OC[C@H]1O[C@@H](N2C=NC3=C2N=CN=C3N)[C@H](O)[C@@H]1OP(=O)([O-])[O-])[C@@H](O)C(=O)NCCC(=O)NCCSC(=O)CC(=O)[O-]
- H(+) (MNXM1; mnx:PROTON), H, charge 1, SMILES [H+]
- 3-oxohexacosanoyl-CoA (MNXM1106079; chebi:73980), C47H80N7O18P3S, charge -4, SMILES CCCCCCCCCCCCCCCCCCCCCCCC(=O)CC(=O)SCCNC(=O)CCNC(=O)[C@H](O)C(C)(C)COP(=O)([O-])OP(=O)([O-])OC[C@H]1O[C@@H](N2C=NC3=C2N=CN=C3N)[C@H](O)[C@@H]1OP(=O)([O-])[O-]
- CO2 (MNXM13; chebi:16526), CO2, charge 0, SMILES O=C=O
- CoA (MNXM727276; chebi:57287), C21H32N7O16P3S, charge -4, SMILES CC(C)(COP(=O)([O-])OP(=O)([O-])OC[C@H]1O[C@@H](N2C=NC3=C2N=CN=C3N)[C@H](O)[C@@H]1OP(=O)([O-])[O-])[C@@H](O)C(=O)NCCC(=O)NCCS
EC numbers: 2.3.1.-; 2.3.1.199 (very-long-chain 3-oxoacyl-CoA synthase)

The same reaction in each source database:
- BiGG HMR_2215 (Very-Long-Chain 3-Oxoacyl Coenzyme A Synthase): CO2 CO2 + Coenzyme A + 3 Oxohexacosyl CoA C47H80N7O18P3S = H+ + Malonyl CoA C24H33N7O19P3S + Tetracosanoyl CoA   n C240CoA  C45H78N7O17P3S
- MetaCyc RXN-13296: malonyl-CoA + lignoceroyl-CoA + H+ => 3-oxocerotoyl-CoA + CO2 + coenzyme A
- Rhea 36515: tetracosanoyl-CoA + malonyl-CoA + H(+) = 3-oxohexacosanoyl-CoA + CO2 + CoA
- ModelSEED rxn23557 (3-oxo-cerotoyl-CoA synthase; RXN-13296.c): H+ + Malonyl-CoA + Lignoceroyl-CoA = CoA + CO2 + 3-oxo-cerotoyl-CoA
- ModelSEED rxn23558 (3-oxo-cerotoyl-CoA synthase; RXN-13296.r): H+ + Malonyl-CoA + Lignoceroyl-CoA = CoA + CO2 + 3-oxo-cerotoyl-CoA
- VMH HMR_2215: h + tetracosanoyl-CoA  (n-C24:0CoA) + Malonyl-CoA => Carbon dioxide + Coenzyme A + 3-Oxohexacosyl-CoA
